VPS52 (SGD:S000002892)
GO-CAM causal activity model. Organism: Saccharomyces cerevisiae S288C.

Annotated activities:
- VPS52 acts in intracellular sphingolipid homeostasis [PMID 26357016]
- VPS52 acts in retrograde transport, endosome to Golgi [PMID 12686613]
- VPS52 acts in Golgi to vacuole transport [PMID 10637310]
- VPS52 acts in positive regulation of macroautophagy [PMID 12446664]
- VPS52 acts in actin filament-based process [PMID 9153752]
- VPS52 has protein binding; input YPT6 [PMID 12377769]
Other statements:
- VPS52 (located in Golgi apparatus) [PMID 10637310]
- VPS52 (located in cytosol) [PMID 26928762]
- VPS52 (part of GARP complex) [PMID 10637310]